EC 1.13.99.1: inositol oxygenase (BRENDA) (part 2 of 3)
Reaction: myo-inositol + O2 = D-glucuronate + H2O

Function (continued):
- physiological function (overexpression of the PeaT1 elicitor gene from Alternaria tenuissima in Oryza sativa improves drought tolerance in rice plants via interaction with a myo-inositol oxygenase. In PeaT1-overexpressing (PeaT1OE) plants, abscisic acid and chlorophyll contents significantly increase, while the malondialdehyde (MDA) content decreases compared with the wild-type plants. Transcript levels of drought-responsive genes, including OsAM1, OsLP2, and OsDST, are prominently lower in the PeaT1OE plants. In contrast, expression levels of genes encoding positive drought stress regulators including OsSKIPa, OsCPK9, OsNAC9, OSEREBP1, and OsTPKb are upregulated in PeaT1OE plants. OsMIOX is highly expressed in PeaT1OE plants during the drought treatment); Oryza sativa [Shi 2017]
- physiological function (positive function of enzyme GsMIOX1a in the alkaline response in Glycine soja plants, GsMIOX1a gene positively regulates plant tolerance to alkaline stress. Other soybean varieties, including Glycine soja 07256, Glycine soja 50109, Glycine max Suinong 28 and Glycine max Hefeng 55. Glycine max Suinong 28 and Glycine max Hefeng 55 are Chinese soybean cultivars that exhibit much lower adaptability to stress compared to Glycine soja 07256. Glycine soja 50109 is also a kind of wild soybean but is not reported to be alkaline resistant); Glycine soja [Chen 2015]
- physiological function (start of catabolism of carbon skeleton of cell-signaling inositol polyphosphates and phosphoinositides); Mammalia, Mus musculus [Bollinger 2009]
- physiological function (the enzyme myo-inositol oxygenase is the key enzyme of a pathway leading from myo-inositol to UDP-glucuronic acid. The primary function of myo-inositol oxygenase for syncytium development after infection with Heterodera schachtii is probably not the production of UDP-glucuronic acid as a precursor for cell wall polysaccharides, but the reduction of myo-inositol levels and thereby a reduction in the galactinol level to avoid the induction of defence-related genes); Arabidopsis thaliana [Siddique 2014b]
- physiological function (the importance of MIOX in syncytium development is the removal of excess myo-inositol from syncytia); Arabidopsis thaliana [Siddique 2014a]

Expression:
- coexpression of the Pichia pastoris ppMIOX and the urinate dehydrogenase (Udh) from Pseudomonas putida KT2440 does not lead to accumulation of glucaric acid from myo-inositol or increased enzyme activity of neither MIOX nor Udh; Komagataella phaffii [Liu 2016]
- transcriptional and translational modulation of myo-inositol oxygenase (Miox) by fatty acids, overview; Mus musculus, Rattus norvegicus, Homo sapiens, Sus scrofa [Tominaga 2016]
- down-regulated (MIOX2 expression is suppressed by exogenous glucose addition in the shoot, but not in the root); Arabidopsis thaliana [Alford 2012]
- down-regulated (MIOX4 expression is suppressed by exogenous glucose addition in the shoot,but not in the root); Arabidopsis thaliana [Alford 2012]
- down-regulated (antioxidants N-acetylcysteine, beta-naphthoflavone, and tertiary butyl hydroquinone reduces MIOX expression); Mus musculus [Nayak 2011]
- up-regulated (445.7fold gene induction in syncytia induced by nematode Heterodera schachtii); Arabidopsis thaliana [Siddique 2009]
- up-regulated (7.64fold gene induction in syncytia induced by nematode Heterodera schachtii); Arabidopsis thaliana [Siddique 2009]
- up-regulated (GsMIOX1a is rapidly induced by alkaline stress. Under alkaline stress, GsMIOX1a expression levels increase and reach a maximum level at 6 h that is approximately 42fold higher than that at 0 h); Glycine soja [Chen 2015]
- up-regulated (OsMIOX enzyme expression is highly enhanced in rice plants overexpressing the Alternaria tenuissima PeaT1 gene during drought stress, the plants show enhanced drought stress tolerance and increased the survival rate following a drought treatment); Oryza sativa [Shi 2017]
- up-regulated (administration of high-fat diet to CD1 mice over a period of 2-6 weeks induces a tremendous increase in the expression of Miox, exclusively confined to the tubular compartment of the kidney cortex. Besides the increased expression in superficial cortical tubules, it also extends into the deeper cortex. Upregulation of Miox is accompanied by upregulation of mSrebp1 in kidney cells. Rapamycin reverses palmitate/bovine serum albumin-induced Miox, Srebp1, and p53 expression and apoptosis in renal tubular cells); Mus musculus [Tominaga 2016]
- up-regulated (all MIOX genes are strongly expressed in syncytia induced by the beet cyst nematode Heterodera schachtii in Arabidopsis thaliana roots); Arabidopsis thaliana [Siddique 2014b]
- up-regulated (cisplatin increases the enzyme expression via demethylation of its promoter); Mus musculus [Dutta 2017]
- up-regulated (diabetic, nephropathy); Rattus norvegicus [Lu 2009]
- up-regulated (enzyme expression increases in HK-2 cells after 4 h of cisplatin treatment); Homo sapiens [Deng 2019]
- up-regulated (enzyme expression is significantly up-regulated by heat (5fold), cold (7fold), and drought (5fold) stresses as compared to transgenic plants grown without stress-induced conditions); Triticum aestivum [Alok 2020]
- up-regulated (gene induction in syncytia induced by nematode Heterodera schachtii); Arabidopsis thaliana [Siddique 2009]
- up-regulated (genes encoding the enzyme are strongly expressed in syncytia induced by the beet cyst nematode Heterodera schachtii in Arabidopsis roots); Arabidopsis thaliana [Siddique 2014a]
- up-regulated (high glucose levels, exposure of cells to oxidants H2O2 and methylglyoxal up-regulates MIOX expression); Mus musculus [Nayak 2011]
- up-regulated (high-fat diet administration over a period of 6 weeks results in a marked time-dependent up-regulation of Miox); Rattus norvegicus [Tominaga 2016]
- up-regulated (palmitate-conjugated bovine serum albumin causes a dose-dependent increase in Miox expression and activity in LLCPK-1 cells. Concomitant with Miox upregulation, a dose-dependent increased Bax protein expression is observed following palmitate/BSA treatment of LLCPK-1 cells. Concomitant treatment with palmitate/bovine serum albumin and activators of PKA (forskolin), PDK/PI3K (insulin), and PKC (TPA) further increase Miox activity); Sus scrofa [Tominaga 2016]
- up-regulated (the concentration of the enzyme in serum is higher in the acute kidney injury group compared to the healthy control group); Homo sapiens [Mertoglu 2018]
- up-regulated (the enzyme expression is upregulated under high glucose treatment in LLC-PK1 cells, a tubular cell line. Under high-glucose ambience, MIOX overexpression accentuates redox imbalance, perturbed NAD+/NADH ratios, increased ROS generation, depleted reduced glutathione, reduced GSH/GSSG ratio, and enhanced adaptive changes in the profile of the antioxidant defense system. These changes are also accompanied by mitochondrial dysfunctions, DNA damage and induction of apoptosis, accentuated activity of profibrogenic cytokine, and expression of fibronectin, the latter two being the major hallmarks of diabetic nephropathy. These perturbations are largely blocked by various reactive oxygen species inhibitors (Mito Q, diphenyleneiodonium chloride, and N-acetylcysteine) and MIOX/NOX4 siRNA, overview); Sus scrofa [Sun 2016]
- up-regulated (treatment of HK-2 cells with palmitate/bovine serum albumin for 24 h induces an increased Miox expression with a concomitant decrease in the membrane-bound precursor form of pre-Srebp1 in the cytoplasmic fraction. No change in the expression of beta-actin or laminB1 is observed. Miox is transcriptionally upregulated by high glucose ambience. A dose-dependent increase in the expression of Miox is observed following insulin treatment. At the same time, a dose-dependent increase in the mSrebp1 is observed. Rapamycin reverses palmitate/bovine serum albumin-induced Miox, Srebp1, and p53 expression and apoptosis in renal tubular cells); Homo sapiens [Tominaga 2016]
- up-regulated (upregulation of MIOX accompanied by mitochondrial fragmentation and depolarization, inhibition of autophagy/mitophagy, and altered expression of mitochondrial dynamic and mitophagic proteins under high-glucose ambience); Mus musculus, Homo sapiens [Zhan 2015]

Localisation:
- cytoplasm; Arabidopsis thaliana [Alford 2012]
- endoplasmic reticulum; Oryza sativa [Shi 2017]
- mitochondrion; Mus musculus, Homo sapiens, Rattus norvegicus, Sus scrofa [Zhan 2015, Tominaga 2016, Sun 2016]
- nucleus; Arabidopsis thaliana [Alford 2012]

Source tissue:
- GsMIOX1a expression is tissue-specific; Glycine soja [Chen 2015]
- immunohistochemic analysis; Mus musculus, Homo sapiens, Rattus norvegicus, Sus scrofa [Gaut 2014, Tominaga 2016, Sun 2016]
- ARPE cell (is expressed at low levels in cell types where diabetic complications occur); Homo sapiens [Arner 2006]
- blood plasma (from mice with acute kidney injury, MIOX expression is undetectable in healthy mice plasma); Mus musculus [Gaut 2014]
- blood plasma (plasma MIOX is increased in critically ill patients with acute kidney injury compared with patients without acute kidney injury and is highest in patients with oliguric acute kidney injury); Homo sapiens [Gaut 2014]
- flower; Arabidopsis thaliana [Lorence 2004]
- flower (GsMIOX1a expressed predominantly in flowers); Glycine soja [Chen 2015]
- flower (MIOX4 and MIOX5 expression is largely restricted to flowers, particularly maturing pollen); Arabidopsis thaliana [Kanter 2005]
- HK-2 cell; Homo sapiens [Zhan 2015, Tominaga 2016, Tominaga 2019, Deng 2019]
- HLEB3 cell; Homo sapiens [Arner 2006]
- kidney; Rattus norvegicus, Sus scrofa, Bos taurus, Mus musculus, Homo sapiens [Charalampous 1959, Moskala 1981, Reddy 1981a, Reddy 1981b, Koller 1979, Koller 1984, Graham 1985, Koller 1990, Reddy 1981c, Naber 1986, Arner 2001, Arner 2004, Arner 2006, Xing 2006a, Nayak 2005, Brown 2006b, Xing 2006c, Nayak 2011, Zhan 2015, Tominaga 2016, Sun 2016, Dutta 2017, Deng 2019]
- kidney (MIOX expression is upregulated by hyperosmolarity, particularly by polyols like mannitol, sorbitol and xylitol); Homo sapiens [Prabhu 2005]
- kidney (kidney-specific expression of protein myo-inositol oxygenase encoding gene miox in proximal renal tubule); Mus musculus, Homo sapiens [Gaut 2014]
- kidney (only in proximal tubular epithelial cells); Sus scrofa [Arner 2006]
- leaf; Arabidopsis thaliana, Oryza sativa [Lorence 2004, Endres 2009, Shi 2017]
- LLC-PK1 cell; Sus scrofa [Tominaga 2016, Sun 2016, Tominaga 2019]
- plant (MIOX1 and MIOX2 are expressed in almost all tissues of the plant); Arabidopsis thaliana [Kanter 2005]
- pollen (MIOX4 is highly expressed in pollen); Arabidopsis thaliana [Siddique 2014b]
- pollen (MIOX5 is highly expressed in pollen); Arabidopsis thaliana [Siddique 2014b]
- renal cortex; Mus musculus, Rattus norvegicus [Nayak 2005, Lu 2009]
- renal proximal tubule; Mus musculus, Homo sapiens [Gaut 2014]
- renal proximal tubule cell; Homo sapiens, Sus scrofa, Mus musculus [Tominaga 2019]
- renal tubule (MIOX is a tubular-specific enzyme); Mus musculus, Homo sapiens, Rattus norvegicus, Sus scrofa [Zhan 2015, Tominaga 2016, Sun 2016]
- root; Arabidopsis thaliana [Siddique 2009, Alford 2012, Siddique 2014b]
- root (genes encoding the enzyme are strongly expressed in syncytia induced by the beet cyst nematode Heterodera schachtii in Arabidopsis roots); Arabidopsis thaliana [Siddique 2014a]
- root (low expression); Arabidopsis thaliana [Lorence 2004]
- sciatic nerve; Mus musculus [Arner 2006]
- seedling; Arabidopsis thaliana, Glycine soja [Siddique 2009, Siddique 2014b, Chen 2015]
- seedling (MIOX1 is expressed preferentially in seedlings); Arabidopsis thaliana [Siddique 2014b]
- seedling (MIOX2 is expressed preferentially in seedlings); Arabidopsis thaliana [Siddique 2014b]
- serum; Homo sapiens [Mertoglu 2018]
- shoot; Arabidopsis thaliana [Alford 2012]
- syncytium (high MIOX1 expression level in syncytia, induced in roots by attack through the beet cyst nematode Heterodera schachtii, metabolome analysis of syncytium, overview); Arabidopsis thaliana [Siddique 2014b]
- syncytium (high MIOX2 expression level in syncytia, induced in roots by attack through the beet cyst nematode Heterodera schachtii, metabolome analysis of syncytium, overview); Arabidopsis thaliana [Siddique 2014b]
- syncytium (high MIOX4 expression level in syncytia, induced in roots by attack through the beet cyst nematode Heterodera schachtii, metabolome analysis of syncytium, overview); Arabidopsis thaliana [Siddique 2014b]
- syncytium (high MIOX5 expression level in syncytia, induced in roots by attack through the beet cyst nematode Heterodera schachtii, metabolome analysis of syncytium, overview); Arabidopsis thaliana [Siddique 2014b]

Post-translational modification:
- phosphoprotein (mutants with substituted phosphorylation sites have a minimal increase in activity. Treatment of cells with PKC, PKA, and PDK1 kinase activators increased activity, whereas inhibitors reduced it. Protein kinases A, C, and PDK1 are capable of phosphorylating mouse in both prokaryotic and eukaryotic systems. Using deletion constructs it is shown that the N-terminus contains the critical phosphorylation sites that are highly relevant to the functionality of the protein); Mus musculus [Nayak 2011]

Variants:
- coexpression of the Mus musculus mMIOX and the urinate dehydrogenase (Udh) from Pseudomonas putida KT2440 as fusion protein leads highly increased glutaric acid levels from myo-inositol in transfected Pichia pastoris cells. Production of glucaric acid with a fed-batch fermentation strategy, overview. Recombinant coexpression of the enzyme in Escherichia coli strains BL21(DE3) or MG1655 with myo-inositol-1-phosphate synthase from Saccharomyces cerevisiae and urinate dehydrogenase (Udh) from Pseudomonas putida KT2440 leads to highly increased glutaric acid production, especially with addition of myo-inositol instead of glucose, production parameters, overview; Mus musculus [Liu 2016]
- construction of a quadruple (miox1/2/4/5) mutant by mutation of all four MIOX isozymes via T-DNA insertion, metabolite profiling of syncytia induced in roots of the myo-inositol oxygenase quadruple mutant, overview. The quadruple myo-inositol oxygenase mutant shows a significant reduction in susceptibility to Heterodera schachtii, and syncytia have elevated myo-inositol and galactinol levels and an elevated expression level of the antimicrobial thionin gene Thi2.1. This reduction in susceptibility can also be achieved by exogenous application of galactinol to wild-type seedlings. The miox1/2/4/5 plants show a similar reduction in the number of females to miox double mutants; Arabidopsis thaliana [Siddique 2014b]
- generation of an AtMIOX1 gene T-DNA insertion mutant atmiox1, the AtMIOX1 gene is efficiently silenced by the T-DNA insertion in the atmiox1 mutant. Constitutive overepression of Glycine soja MIOX1 under constitutive CaMV35S promoter control can recover the phenotype leading to alkaline stress tolerance in the atmiox1 mutant plants, overview; Arabidopsis thaliana [Chen 2015]
- under high-glucose ambience, MIOX overexpression accentuates redox imbalance, perturbed NAD+/NADH ratios, increased ROS generation, depleted reduced glutathione, reduced GSH/GSSG ratio, and enhanced adaptive changes in the profile of the antioxidant defense system. These changes are also accompanied by mitochondrial dysfunctions, DNA damage and induction of apoptosis, accentuated activity of profibrogenic cytokine, and expression of fibronectin, the latter two being the major hallmarks of diabetic nephropathy. These perturbations are largely blocked by various reactive oxygen species inhibitors (Mito Q, diphenyleneiodonium chloride, and N-acetylcysteine) and MIOX/NOX4 siRNA, overview. Cells under high glucose ambience or transfected with MIOX-pcDNA show increased expression of apoptogenic protein Bax. The expression is further increased following concomitant treatment with HG and MIOX transfection. Treatment with N-acetylcysteine reduces the expression of Bax; Sus scrofa [Sun 2016]
- D82Y the mutant displays significantly decreased Km values and better kcat value compared to the wild type enzyme; Mus musculus [Zheng 2018]
- DELTA miox 1+2 (double mutant, smaller syncytia, less female nematodes per plant); Arabidopsis thaliana [Siddique 2009]
- delta miox 4+5 (double mutant, smaller syncytia, less female nematodes per plant); Arabidopsis thaliana [Siddique 2009]
- DELTA miox1 (single knockout mutant of one allele of MIOX); Arabidopsis thaliana [Siddique 2009]
- delta miox2 (single knockout mutant of one allele of MIOX); Arabidopsis thaliana [Siddique 2009]
- delta miox5 (single knockout mutant of one allele of MIOX); Arabidopsis thaliana [Siddique 2009]
- L240M the mutant's activity shows a drastic improvement compared with the wild type enzyme; Mus musculus [Zheng 2018]
- Q62H the mutant displays significantly decreased Km values and lower kcat value compared to the wild type enzyme; Mus musculus [Zheng 2018]
- Q62H/S173N/L240M the mutant's activity shows a drastic improvement compared with the wild type enzyme; Mus musculus [Zheng 2018]
- S173N the mutant displays significantly decreased Km values and better kcat value compared to the wild type enzyme; Mus musculus [Zheng 2018]
- S24A/S205A/S218A/T29A/T69A (mutated putative PKA phosphorylation sites: mutant is also phosphorylated but to a minor degree); Mus musculus [Nayak 2011]
- S24A/S205A/S218A/T29A/T69A/S64A/T40A/T49A/T69A/T253A (mutated putative PKA and PKC phosphorylation sites: mutant is also phosphorylated but to a minor degree); Mus musculus [Nayak 2011]
- S64A/T40A/T49A/T69A/T253A (mutated putative PKC phosphorylation sites: mutant is also phosphorylated but to a minor degree); Mus musculus [Nayak 2011]

Subunits:
- x * 33000, SDS-PAGE; Homo sapiens, Sus scrofa, Mus musculus [Tominaga 2019, Deng 2019]
- x * 36574, sequence calculation; Arabidopsis thaliana [Chen 2015]
- x * 37000, recombinant detagged enzyme, SDS-PAGE; Homo sapiens [Gaut 2014]
- x * about 38000, SDS-PAGE; Thermothelomyces thermophilus [Teng 2019]
- x * about 40000, SDS-PAGE; Mus musculus, Arabidopsis thaliana [Teng 2019]
- dimer (2 * 16800, dimer is the elementary active enzyme-building unit, oligomer (MW 270000) can be dissociated under mild conditions to monomers (MW 16800)); Rattus norvegicus [Koller 1990]
- dodecamer (12 * 17000, smallest active unit is tetramer, it is in a pH-dependent equilibrium with species consisting of 8, 12 and 16 subunits); Rattus norvegicus [Koller 1979]
- hexadecamer (16 * 17000, smallest active unit is tetramer, it is in a pH-dependent equilibrium with species consisting of 8, 12 and 16 subunits); Rattus norvegicus [Koller 1979]
- monomer (1 * 32663, electrospray MS determination, gel filtration, SDS-PAGE, sedimentation equilibirum, enzyme does not undergo oligomerization in the presence of myo-inositol); Sus scrofa [Arner 2001]
- monomer (1 * 33000, X-ray crystallography); Mus musculus [Brown 2006a]
- monomer (1 * 33000, deduced from nucleotide sequence, SDS-PAGE); Mus musculus, Rattus norvegicus, Homo sapiens [Arner 2004]
- monomer (1 * 37000, SDS-PAGE); Sporopachydermia lactativora [Kanter 2003]
- monomer (x-ray crystallography); Mus musculus [Brown 2006b]
- octamer (8 * 17000, smallest active unit is tetramer, it is in a pH-dependent equilibrium with species consisting of 8, 12 and 16 subunits); Rattus norvegicus [Koller 1979]
- oligomer (x * 16800, smallest active unit is tetramer, it is in a pH-dependent equilibrium with species consisting of 8, 12 and 16 subunits); Rattus norvegicus [Koller 1990]
- tetramer (4 * 17000, gel filtration, smallest active unit is tetramer, which is in a pH-dependent equilibrium with species consisting of 8, 12 and 16 subunits); Rattus norvegicus [Koller 1979]

Molecular weight:
- 16800 Da (2 * 16800, dimer is the elementary active enzyme-building unit, oligomer (MW 270000) can be dissociated under mild conditions to monomers (MW 16800)); Rattus norvegicus [Koller 1990]
- 16800 Da (x * 16800, smallest active unit is tetramer, it is in a pH-dependent equilibrium with species consisting of 8, 12 and 16 subunits); Rattus norvegicus [Koller 1990]
- 17000 Da (12 * 17000, smallest active unit is tetramer, it is in a pH-dependent equilibrium with species consisting of 8, 12 and 16 subunits); Rattus norvegicus [Koller 1979]
- 17000 Da (16 * 17000, smallest active unit is tetramer, it is in a pH-dependent equilibrium with species consisting of 8, 12 and 16 subunits); Rattus norvegicus [Koller 1979]
- 17000 Da (4 * 17000, gel filtration, smallest active unit is tetramer, which is in a pH-dependent equilibrium with species consisting of 8, 12 and 16 subunits); Rattus norvegicus [Koller 1979]
- 17000 Da (8 * 17000, smallest active unit is tetramer, it is in a pH-dependent equilibrium with species consisting of 8, 12 and 16 subunits); Rattus norvegicus [Koller 1979]
- 32000 Da (SDS-PAGE); Mus musculus [Nayak 2005]
- 32663 Da (electrospray MS determination, gel filtration, SDS-PAGE, sedimentation equilibirum, enzyme does not undergo oligomerization in the presence of myo-inositol); Sus scrofa [Arner 2001]
- 33000 Da (1 * 33000, deduced from nucleotide sequence, SDS-PAGE); Mus musculus, Rattus norvegicus, Homo sapiens [Arner 2004]
- 33000 Da (SDS-PAGE); Mus musculus, Homo sapiens, Sus scrofa [Arner 2006, Xing 2006a]
- 33000 Da (dynamic light-scattering); Mus musculus [Brown 2006a]
- 36000 Da (gel filtration); Sporopachydermia lactativora [Kanter 2003]
- 37000 Da (1 * 37000, SDS-PAGE); Sporopachydermia lactativora [Kanter 2003]
- 65000 Da (pig, gel filtration, SDS-PAGE); Sus scrofa [Reddy 1981b]

References:
[Charalampous 1959] Charalampous, F.C. Biochemical studies on inositol. V. Purification and properties of the enzyme that cleaves inositol to D-glucuronic acid (1959), J. Biol. Chem., 234, 220-227.
[Moskala 1981] Moskala, R.; Reddy, C.C.; Minard, R.D.; Hamilton, G.A. An oxygen-18 tracer investigation of the mechanism of myo-inositol oxygenase (1981), Biochem. Biophys. Res. Commun., 99, 107-113.
[Reddy 1981a] Reddy, C.C.; Hamilton, G.A. Activation of homogeneous preparations of hog kidney myo-inositol oxygenase by quinolinic acid and ferrous ions (1981), Biochem. Biophys. Res. Commun., 100, 1389-1395.
[Reddy 1981b] Reddy, C.C.; Swan, J.S.; Hamilton, G.A. myo-Inositol oxygenase from hog kidney. I. Purification and characterization of the oxygenase and of an enzyme complex containing the oxygenase and D-glucuronate reductase (1981), J. Biol. Chem., 156, 8510-8518.
[Koller 1979] Koller, F.; Hoffmann-Ostenhof, O. myo-Inositol oxygenase from rat kidneys. I: Purification by affinity chromatography; physical and catalytic properties (1979), Hoppe-Seyler's Z. Physiol. Chem., 360, 507-513.
[Koller 1984] Koller, F.; Koller, E. Affinity chromatography of myo-inositol oxygenase from rat kidney by means of an insoluble D-galacto-hexodialdose derivative (1984), J. Chromatogr., 283, 191-197.
[Graham 1985] Graham, M.N.; Mantle, T.J. Partial purification of myo-inositol oxygenase from ox kidney by using phenyl-Sepharose (1985), Biochem. Soc. Trans., 13, 481.
[Koller 1990] Koller, F.; Koller, E. myo-inositol oxygenase from rat kidneys. Substrate-dependent oligomerization (1990), Eur. J. Biochem., 193, 421-427.
[Reddy 1981c] Reddy, C.C.; Pierzchala, P.A.; Hamilton, G.A. myo-Inositol oxygenase from hog kidney. II. Catalytic properties of the homogeneous enzyme (1981), J. Biol. Chem., 256, 8519-8524.
[Naber 1986] Naber, N.I.; Swan, J.S.; Hamilton, G.A. L-myo-Inosose-1 as a probable intermediate in the reaction catalyzed by myo-inositol oxygenase (1986), Biochemistry, 25, 7201-7207.
[Arner 2001] Arner, R.J.; Prabhu, K.S.; Thompson, J.T.; Hildenbrandt, G.R.; Liken, A.D.; Reddy, C.C. myo-Inositol oxygenase: molecular cloning and expression of a unique enzyme that oxidizes myo-inositol and D-chiro-inositol (2001), Biochem. J., 360, 313-320.
[Arner 2004] Arner, R.J.; Prabhu, K.S.; Reddy, C.C. Molecular cloning, expression, and characterization of myo-inositol oxygenase from mouse, rat, and human kidney (2004), Biochem. Biophys. Res. Commun., 324, 1386-1392.
[Prabhu 2005] Prabhu, K.S.; Arner, R.J.; Vunta, H.; Reddy, C.C. Up-regulation of human myo-inositol oxygenase by hyperosmotic stress in renal proximal tubular epithelial cells (2005), J. Biol. Chem., 280, 19895-19901.
[Lorence 2004] Lorence, A.; Chevone, B.I.; Mendes, P.; Nessler, C.L. myo-Inositol oxygenase offers a possible entry point into plant ascorbate biosynthesis (2004), Plant Physiol., 134, 1200-1205.
[Kanter 2003] Kanter, U.; Becker, M.; Friauf, E.; Tenhaken, R. Purification, characterization and functional cloning of inositol oxygenase from Cryptococcus (2003), Yeast, 20, 1317-1329.
[Brown 2006a] Brown, P.M.; Caradoc-Davies, T.T.; Dickson, J.M.; Cooper, G.J.; Loomes, K.M.; Baker, E.N. Purification, crystallization and preliminary crystallographic analysis of mouse myo-inositol oxygenase (2006), Acta Crystallogr. Sect. F, F62, 811-813.
[Arner 2006] Arner, R.J.; Prabhu, K.S.; Krishnan, V.; Johnson, M.C.; Reddy, C.C. Expression of myo-inositol oxygenase in tissues susceptible to diabetic complications (2006), Biochem. Biophys. Res. Commun., 339, 816-820.
[Xing 2006a] Xing, G.; Hoffart, L.M.; Diao, Y.; Prabhu, K.S.; Arner, R.J.; Reddy, C.C.; Krebs, C.; Bollinger, J.M. A coupled dinuclear iron cluster that is perturbed by substrate binding in myo-inositol oxygenase (2006), Biochemistry, 45, 5393-5401.
[Kanter 2005] Kanter, U.; Usadel, B.; Guerineau, F.; Li, Y.; Pauly, M.; Tenhaken, R. The inositol oxygenase gene family of Arabidopsis is involved in the biosynthesis of nucleotide sugar precursors for cell-wall matrix polysaccharides (2005), Planta, 221, 243-254.
[Nayak 2005] Nayak, B.; Xie, P.; Akagi, S.; Yang, Q.; Sun, L.; Wada, J.; Thakur, A.; Danesh, F.R.; Chugh, S.S.; Kanwar, Y.S. Modulation of renal-specific oxidoreductase/myo-inositol oxygenase by high-glucose ambience (2005), Proc. Natl. Acad. Sci. USA, 102, 17952-17957.
[Brown 2006b] Brown, P.M.; Caradoc-Davies, T.T.; Dickson, J.M.; Cooper, G.J.; Loomes, K.M.; Baker, E.N. Crystal structure of a substrate complex of myo-inositol oxygenase, a di-iron oxygenase with a key role in inositol metabolism (2006), Proc. Natl. Acad. Sci. USA, 103, 15032-15037.
[Xing 2006c] Xing, G.; Diao, Y.; Hoffart, L.M.; Barr, E.W.; Prabhu, K.S.; Arner, R.J.; Reddy, C.C.; Krebs, C.; Bollinger, J.M. Evidence for C-H cleavage by an iron-superoxide complex in the glycol cleavage reaction catalyzed by myo-inositol oxygenase (2006), Proc. Natl. Acad. Sci. USA, 103, 6130-6135.
[Bollinger 2009] Bollinger, J.M.; Diao, Y.; Matthews, M.L.; Xing, G.; Krebs, C. myo-Inositol oxygenase: a radical new pathway for O(2) and C-H activation at a nonheme diiron cluster (2009), Dalton Trans., 2009, 905-914.
[Lu 2009] Lu, Y.; Liu, C.; Miao, X.; Xu, K.; Wu, X.; Liu, C. Increased expression of myo-inositol oxygenase is involved in the tubulointerstitial injury of diabetic nephropathy (2009), Exp. Clin. Endocrinol. Diabetes, 117, 257-265.
[Siddique 2009] Siddique, S.; Endres, S.; Atkins, J.M.; Szakasits, D.; Wieczorek, K.; Hofmann, J.; Blaukopf, C.; Urwin, P.E.; Tenhaken, R.; Grundler, F.M.; Kreil, D.P.; Bohlmann, H. Myo-inositol oxygenase genes are involved in the development of syncytia induced by Heterodera schachtii in Arabidopsis roots (2009), New Phytol., 184, 457-472.
[Endres 2009] Endres, S.; Tenhaken, R. Myoinositol oxygenase controls the level of myoinositol in Arabidopsis, but does not increase ascorbic acid (2009), Plant Physiol., 149, 1042-1049.
[Alford 2012] Alford, S.R.; Rangarajan, P.; Williams, P.; Gillaspy, G.E. myo-Inositol oxygenase is required for responses to low energy conditions in Arabidopsis thaliana (2012), Front. Plant Sci., 3, 69.
[Nayak 2011] Nayak, B.; Kondeti, V.K.; Xie, P.; Lin, S.; Viswakarma, N.; Raparia, K.; Kanwar, Y.S. Transcriptional and post-translational modulation of myo-inositol oxygenase by high glucose and related pathobiological stresses (2011), J. Biol. Chem., 286, 27594-27611.
[Siddique 2014a] Siddique, S.; Endres, S.; Sobczak, M.; Radakovic, Z.; Fragner, L.; Grundler, F.; Weckwerth, W.; Tenhaken, R.; Bohlmann, H. Myo-inositol oxygenase is important for the removal of excess myo-inositol from syncytia induced by Heterodera schachtii in Arabidopsis roots (2014), New Phytol., 201, 476-85.
[Gaut 2014] Gaut, J.P.; Crimmins, D.L.; Ohlendorf, M.F.; Lockwood, C.M.; Griest, T.A.; Brada, N.A.; Hoshi, M.; Sato, B.; Hotchkiss, R.S.; Jain, S.; Ladenson, J.H. Development of an immunoassay for the kidney-specific protein myo-inositol oxygenase, a potential biomarker of acute kidney injury (2014), Clin. Chem., 60, 747-757 .
[Liu 2016] Liu, Y.; Gong, X.; Wang, C.; Du, G.; Chen, J.; Kang, Z. Production of glucaric acid from myo-inositol in engineered Pichia pastoris (2016), Enzyme Microb. Technol., 91, 8-16 .
[Shi 2017] Shi, F.; Dong, Y.; Zhang, Y.; Yang, X.; Qiu, D. Overexpression of the PeaT1 elicitor gene from Alternaria tenuissima improves drought tolerance in rice plants via interaction with a myo-inositol oxygenase (2017), Front. Plant Sci., 8, 970 .
[Zhan 2015] Zhan, M.; Usman, I.M.; Sun, L.; Kanwar, Y.S. Disruption of renal tubular mitochondrial quality control by myo-inositol oxygenase in diabetic kidney disease (2015), J. Am. Soc. Nephrol., 26, 1304-1321 .
[Tominaga 2016] Tominaga, T.; Dutta, R.K.; Joladarashi, D.; Doi, T.; Reddy, J.K.; Kanwar, Y.S. Transcriptional and translational modulation of myo-inositol oxygenase (Miox) by fatty acids implications in renal tubular injury induced in obesity and diabetes (2016), J. Biol. Chem., 291, 1348-1367 .
[Sun 2016] Sun, L.; Dutta, R.K.; Xie, P.; Kanwar, Y.S. myo-Inositol oxygenase overexpression accentuates generation of reactive oxygen species and exacerbates cellular injury following high glucose ambience a new mechanism relevant to the pathogenesis of diabetic nephropathy (2016), J. Biol. Chem., 291, 5688-5707 .
[Siddique 2014b] Siddique, S.; Endres, S.; Sobczak, M.; Radakovic, Z.; Fragner, L.; Grundler, F.; Weckwerth, W.; Tenhaken, R.; Bohlmann, H. Myo-inositol oxygenase is important for the removal of excess myo-inositol from syncytia induced by Heterodera schachtii in Arabidopsis roots (2014), New Phytol., 201, 476-485 .
[Chen 2015] Chen, C.; Sun, X.; Duanmu, H.; Yu, Y.; Liu, A.; Xiao, J.; Zhu, Y. Ectopic expression of a Glycine soja myo-inositol oxygenase gene (GsMIOX1a) in Arabidopsis enhances tolerance to alkaline stress (2015), PLoS ONE, 10, e0129998 .
[Tominaga 2019] Tominaga, T.; Sharma, I.; Fujita, Y.; Doi, T.; Wallner, A.K.; Kanwar, Y.S. Myo-inositol oxygenase accentuates renal tubular injury initiated by endoplasmic reticulum stress (2019), Am. J. Physiol. Renal Physiol., 316, F301-F315 .
[Alok 2020] Alok, A.; Kaur, J.; Tiwari, S. Functional characterization of wheat myo-inositol oxygenase promoter under different abiotic stress conditions in Arabidopsis thaliana (2020), Biotechnol. Lett., 42, 2035-2047 .
[Teng 2019] Teng, F.; You, R.; Hu, M.; Liu, W.; Wang, L.; Tao, Y. Production of D-glucuronic acid from myo-inositol using Escherichia coli whole-cell biocatalyst overexpressing a novel myo-inositol oxygenase from Thermothelomyces thermophile (2019), Enzyme Microb. Technol., 127, 70-74 .
[Dutta 2017] Dutta, R.K.; Kondeti, V.K.; Sharma, I.; Chandel, N.S.; Quaggin, S.E.; Kanwar, Y.S. Beneficial effects of myo-inositol oxygenase deficiency in cisplatin-induced AKI (2017), J. Am. Soc. Nephrol., 28, 1421-1436. .
[Deng 2019] Deng, F.; Sharma, I.; Dai, Y.; Yang, M.; Kanwar, Y.S. Myo-inositol oxygenase expression profile modulates pathogenic ferroptosis in the renal proximal tubule (2019), J. Clin. Invest., 129, 5033-5049 .
[Mertoglu 2018] Mertoglu, C.; Gunay, M.; Gurel, A.; Gungor, M. Myo-inositol oxygenase as a novel marker in the diagnosis of acute kidney injury (2018), J. Med. Biochem., 37, 1-6. .
[Zheng 2018] Zheng, S.; Hou, J.; Zhou, Y.; Fang, H.; Wang, T.T.; Liu, F.; Wang, F.S.; Sheng, J.Z. One-pot two-strain system based on glucaric acid biosensor for rapid screening of myo-inositol oxygenase mutations and glucaric acid production in recombinant cells (2018), Metab. Eng., 49, 212-219 .